Pathway figure: Ferroptosis in infection, inflammation, and immunity
Paper: Ferroptosis in infection, inflammation, and immunity. Xin Chen, et al. J Exp Med. 2021 Jun 7;218(6):e20210518. PMC8126980, F4
Possible Homo sapiens genes, matched automatically to the figure's text: TLR4, MYD88, CHUK, IKBKB, IKBKG, NFKBIA, TICAM1, TRAF6, CCL2, TNF, TGFB1, TRAF3, IKBKE, IRAK1, TBK1, IRF3, HMGB1, IRF5, IRF7, AGER, DIAPH1, JUN, STAT3, CGAS, STING1, CTSB
Possible Mus musculus genes, matched automatically to the figure's text: Tlr4, Myd88, Chuk, Ikbkb, Ikbkg, Nfkbia, Ticam1, Traf6, Ccl2, Tnf, Tgfb1, Traf3, Ikbke, Irak1, Tbk1, Irf3, Hmgb1, Irf5, Irf7, Ager, Diaph1, ras, Jun, Stat3, Cgas, Sting1, Ctsb

Caption: Models of DAMPs and PRRs in ferroptosis. (a) TLR4 pathway in ferroptosis. TLR4 plays a central role in innate immunity by signaling to adaptor MYD88 or TICAM1/TRIF to induce proinflammatory cytokines. The activation of TLR4 induces type I IFN signaling in vascular endothelial cells, triggering neutrophil recruitment and subsequent ferroptosis-mediated cardiac damage. TLR4-dependent NF-κB activation promotes ferroptosis-related inflammation through the production of proinflammatory cytokines (cytokines C-C motif chemokine ligand 2 [CCL2], TNF, and TGFB1) during rhabdomyolysis-associated kidney damage. Moreover, lipid oxidation products (e.g., 4-HNE and oxPLs) can trigger inflammation partly through activating TLR4 signaling. The interaction of TLR4 and NOX4 may enhance ferroptotic cell death–mediated inflammation. (b) AGER signaling in ferroptosis. AGER recognizes various DAMPs, leading to the activation of signaling pathways, including the protein kinase C [PKC], JAK-STAT, phophatidylinositol 3-kinase [PI3K]–protein kinase B, and MAPK–NF-κB pathways. In addition, AGER is responsible for HMGB1- or KRASG12D-mediated macrophage activation and polarization in response to ferroptotic cancer cells. (c) STING1 pathway in ferroptosis. In this pathway, 4-HNE inhibits STING1 activity by the carbonylation of STING1, whereas the release of 8-OHG from ferroptotic cancer cells activates the STING1-dependent inflammatory pathway in macrophages by the DNA sensor CGAS. STING1 directly promotes ferroptosis by increasing MAP1LC3 lipidation, thereby activating autophagy-dependent cell death caused by zalcitabine-induced mitochondrial DNA (mtDNA) damage and CTSB-mediated genomic DNA damage.
